Organism: Homo sapiens

Regulation collected from pathway and interaction resources:
- Transcription factors without a cited paper, each represses transcription of [this gene product]: CTCF [ORegAnno, PAZAR, DoRothEA confidence A]
- hsa-miR-122a;hsa-miR-122 targets the mRNA of [this gene product] [miRTarBase; PMID 23055569]
- Small molecules without a cited paper, each acts on [this gene product]: 42890, 6253 [CancerDrugsDB]

Intercellular roles and location: intracellular, receptor, transmembrane

Target: NT5C3A
Identifier: Q9H0P0
Protein name: Cytosolic 5'-nucleotidase 3A